Organism: Rhodopseudomonas palustris (strain HaA2)

Sub-pathway: phosphatidylethanolamine from CDP-diacylglycerol
Step 2 of 2: Phosphatidylserine decarboxylase proenzyme, gene psd (RPB_3367), UniProt Q2IUP7, EC 4.1.1.65
  a 1,2-diacyl-sn-glycero-3-phospho-L-serine + H(+) = a 1,2-diacyl-sn-glycero-3-phosphoethanolamine + CO2 [RHEA:20828]
  Cofactors: pyruvate
  Location: Cell membrane; Peripheral membrane protein
  Evidence for the pathway: by sequence model

Pathway: phosphatidylethanolamine biosynthesis (phospholipid metabolism) in Rhodopseudomonas palustris (strain HaA2).
